Reaction: ATP + L-methionine + L-phenylalanine = ADP + Met Phe + phosphate
Not balanced or not checked.
Compounds:
- ATP (MNXM3; chebi:30616), C10H12N5O13P3, charge -4, SMILES NC1=NC=NC2=C1N=CN2[C@@H]1O[C@H](COP(=O)([O-])OP(=O)([O-])OP(=O)([O-])[O-])[C@@H](O)[C@H]1O
- L-methionine (MNXM738804; chebi:57844), C5H11NO2S, charge 0, SMILES CSCC[C@H]([NH3+])C(=O)[O-]
- L-phenylalanine (MNXM741664; chebi:58095), C9H11NO2, charge 0, SMILES [NH3+][C@@H](CC1=CC=CC=C1)C(=O)[O-]
- ADP (MNXM40333; chebi:456216), C10H12N5O10P2, charge -3, SMILES NC1=NC=NC2=C1N=CN2[C@@H]1O[C@H](COP(=O)([O-])OP(=O)([O-])[O-])[C@@H](O)[C@H]1O
- Met Phe (MNXM732137; biggM:met_L_phe__L)
- phosphate (MNXM9; chebi:43474), HO4P, charge -2, SMILES [H]OP(=O)([O-])[O-]

The same reaction in each source database:
- BiGG: ADP C10H12N5O10P2 + H+ + Phosphate + Met Phe C14H20N2O3S = ATP C10H12N5O13P3 + L-Methionine + L-Phenylalanine

Names: L amino acid ligase met phe

Source identifiers: BiGG LAAL28
MetaNetX MNXR145371
